Caption: Hypothetic metabolic pathway of P4HB synthesis from Na-4HB in recombinant E. coli. Blue color represents growth phase, purple color represents P4HB synthesis phase.
Paper: Poly(4-hydroxybutyrate) (P4HB) production in recombinant Escherichia coli: P4HB synthesis is uncoupled with cell growth. Sylvaine Le Meur, et al. Microb Cell Fact. 2013;12:123-123. PMC3878837, F5
Pathway figure: Hypothetic metabolic pathway of P4HB synthesis from Na-4HB in recombinant E
